Organism: Homo sapiens
Source: CORUM
Purification: molecular sieving
Reference: PMID 25974686

Subunits (2):
- CUL3 (cullin 3): Cullin-3; 4 copies
- KCTD6 (potassium channel tetramerization domain containing 6): BTB/POZ domain-containing protein KCTD6

Complex: CUL3-KCTD6 complex
